Curated chemical-gene interactions, Comparative Toxicogenomics Database (part 2 of 5)
Organism: Homo sapiens

- [Alitretinoin co-treated with the compound] results in increased expression of CD36 protein (PMID 17475839)
- Atorvastatin inhibits the reaction [the compound results in increased expression of CD36 mRNA] (PMID 15183127, 16386711)
- Atorvastatin inhibits the reaction [the compound results in increased expression of CD36 protein] (PMID 15183127, 16386711)
- Dibutyl Phthalate inhibits the reaction [[the compound co-treated with Tetradecanoylphorbol Acetate] results in increased expression of CD36 protein] (PMID 30218697)
- PPARG promotes the reaction [the compound results in increased expression of CD36 mRNA] (PMID 27358406)
- PPARG protein affects the reaction [the compound results in increased expression of CD36 mRNA] (PMID 31778932)
- [the compound co-treated with Tetradecanoylphorbol Acetate] results in increased expression of CD36 protein (PMID 30218697)
- the compound inhibits the reaction [[osteum co-treated with Palmitic Acid co-treated with Glucose co-treated with INS protein co-treated with TNF protein co-treated with IL1B protein co-treated with TNF protein] results in decreased expression of CD36 mRNA] (PMID 32613381)
- Tamoxifen inhibits the reaction [the compound results in increased expression of CD36 mRNA] (PMID 27358406)
- Tamoxifen inhibits the reaction [the compound results in increased expression of CD36 protein] (PMID 27358406)
- [Alitretinoin co-treated with the compound] results in decreased expression of CD80 protein (PMID 17475839)
- 2-chloro-5-nitrobenzanilide inhibits the reaction [the compound results in increased expression of CD86 protein] (PMID 17475839)
- [Alitretinoin co-treated with the compound] results in increased expression of CD86 protein (PMID 17475839)
- [the compound co-treated with tert-Butylhydroperoxide] results in increased expression of CDKN1C mRNA (PMID 20847119)
- the compound inhibits the reaction [tert-Butylhydroperoxide results in increased expression of CDKN1C mRNA] (PMID 20847119)
- Orlistat promotes the reaction [[the compound co-treated with TF protein co-treated with INS protein co-treated with Dexamethasone co-treated with 1-Methyl-3-isobutylxanthine co-treated with Hydrocortisone co-treated with Triiodothyronine] results in increased expression of CEBPA protein] (PMID 33476690)
- [the compound co-treated with Dexamethasone co-treated with 1-Methyl-3-isobutylxanthine co-treated with INS protein] results in increased expression of CEBPA mRNA (PMID 33865937)
- [the compound co-treated with Dexamethasone co-treated with 1-Methyl-3-isobutylxanthine co-treated with INS protein] results in increased expression of CEBPA protein (PMID 33865937)
- [the compound co-treated with TF protein co-treated with INS protein co-treated with Dexamethasone co-treated with 1-Methyl-3-isobutylxanthine co-treated with Hydrocortisone co-treated with Triiodothyronine] results in increased expression of CEBPA mRNA (PMID 33476690)
- [the compound co-treated with TF protein co-treated with INS protein co-treated with Dexamethasone co-treated with 1-Methyl-3-isobutylxanthine co-treated with Hydrocortisone co-treated with Triiodothyronine] results in increased expression of CEBPA protein (PMID 33476690)
- Rosmarinic Acid affects the reaction [[the compound co-treated with TF protein co-treated with INS protein co-treated with Dexamethasone co-treated with 1-Methyl-3-isobutylxanthine co-treated with Hydrocortisone co-treated with Triiodothyronine] results in increased expression of CEBPA mRNA] (PMID 33476690)
- Rosmarinic Acid inhibits the reaction [[the compound co-treated with TF protein co-treated with INS protein co-treated with Dexamethasone co-treated with 1-Methyl-3-isobutylxanthine co-treated with Hydrocortisone co-treated with Triiodothyronine] results in increased expression of CEBPA protein] (PMID 33476690)
- T 0070907 inhibits the reaction [the compound results in increased expression of CEBPA mRNA] (PMID 29787037, 30382123)
- Tretinoin promotes the reaction [the compound results in decreased expression of CFLAR mRNA] (PMID 19467017, 19731824)
- 2-(2-amino-3-methoxyphenyl)-4H-1-benzopyran-4-one inhibits the reaction [the compound results in decreased expression of CHRNA4 protein] (PMID 19139119)
- the compound inhibits the reaction [Nicotine results in increased expression of CHRNA4 protein] (PMID 19139119)
- [the compound results in increased expression of TP53 protein] promotes the reaction [the compound results in decreased expression of CHRNA4 protein] (PMID 19139119)
- [INS protein co-treated with 1-Methyl-3-isobutylxanthine co-treated with Dexamethasone co-treated with the compound co-treated with bisphenol AF] results in increased expression of CIDEA mRNA (PMID 31596606)
- [INS protein co-treated with 1-Methyl-3-isobutylxanthine co-treated with Dexamethasone co-treated with the compound] results in increased expression of CIDEA mRNA (PMID 31596606)
- [the compound co-treated with 1-Methyl-3-isobutylxanthine co-treated with Dexamethasone co-treated with Indomethacin co-treated with INS protein] results in increased expression of CIDEC mRNA (PMID 23086663)
- T 0070907 inhibits the reaction [the compound results in increased expression of CIDEC mRNA] (PMID 29787037)
- [the compound co-treated with tert-Butylhydroperoxide] results in decreased expression of COG8 mRNA (PMID 20847119)
- [the compound co-treated with Rotenone] results in increased expression of COX1 protein (PMID 24374061)
- the compound affects the reaction [[osteum co-treated with Palmitic Acid co-treated with Glucose co-treated with INS protein co-treated with TNF protein co-treated with IL1B protein co-treated with TNF protein] affects the expression of CPT1A mRNA] (PMID 32613381)
- the compound promotes the reaction [Oleic Acid results in increased expression of CPT1A mRNA] (PMID 24534255)
- [the compound co-treated with Oleic Acid] results in increased expression of CPT2 mRNA (PMID 24534255)
- the compound inhibits the reaction [Tetradecanoylphorbol Acetate results in increased phosphorylation of CREB1 protein] (PMID 20032081)
- the compound inhibits the reaction [VEGFA protein results in increased phosphorylation of CREB1 protein] (PMID 20032081)
- 5-(5-(3-chloro-5-ethoxy-4-hydroxybenzylidene)-3-methyl-4-oxothiazolidin-2-ylideneamino)-2-chlorobenzoic acid inhibits the reaction [the compound promotes the reaction [PPARG protein binds to CREBBP protein]] (PMID 21296151)
- the compound promotes the reaction [PPARG protein binds to CREBBP protein] (PMID 21296151)
- [the compound co-treated with tert-Butylhydroperoxide] results in increased expression of CRYAB mRNA (PMID 20847119)
- [the compound co-treated with tert-Butylhydroperoxide] results in increased expression of CTNNB1 mRNA (PMID 20847119)
- the compound inhibits the reaction [tert-Butylhydroperoxide results in increased expression of CTNNB1 mRNA] (PMID 20847119)
- the compound inhibits the reaction [CXCL12 protein affects the localization of ICAM3 protein] (PMID 18158351)
- the compound inhibits the reaction [[osteum co-treated with Palmitic Acid co-treated with Glucose co-treated with INS protein co-treated with TNF protein co-treated with IL1B protein co-treated with TNF protein] results in increased secretion of CXCL5 protein] (PMID 32613381)
- [the compound co-treated with tert-Butylhydroperoxide] results in increased expression of CXCR4 mRNA (PMID 20847119)
- the compound inhibits the reaction [tert-Butylhydroperoxide results in increased expression of CXCR4 mRNA] (PMID 20847119)
- dorsomorphin inhibits the reaction [the compound inhibits the reaction [Glucose results in increased expression of CYBA protein]] (PMID 17916771)
- the compound inhibits the reaction [Glucose results in increased expression of CYBA protein] (PMID 17916771)
- [IFNG protein co-treated with bisphenol AF] inhibits the reaction [[INS protein co-treated with 1-Methyl-3-isobutylxanthine co-treated with Dexamethasone co-treated with the compound] results in increased expression of CYCS protein] (PMID 31596606)
- [INS protein co-treated with 1-Methyl-3-isobutylxanthine co-treated with Dexamethasone co-treated with the compound] results in increased expression of CYCS protein (PMID 31596606)
- [Oleic Acid co-treated with the compound] results in increased expression of CYP2B6 mRNA (PMID 24534255)
- CYP2C8 gene alternative form results in decreased metabolism of the compound (PMID 21245287)
- CYP2C8 gene polymorphism affects the metabolism of the compound (PMID 19129086)
- CYP2C8 protein alternative form results in increased metabolism of the compound (PMID 17178266)
- CYP2C8 protein results in increased metabolism of the compound (PMID 12464242, 17178266, 19903187)
- the compound results in increased expression of and results in increased activity of CYP3A4 protein (PMID 12642470)
- [the compound co-treated with tert-Butylhydroperoxide] results in increased expression of DEPP1 mRNA (PMID 20847119)
- [the compound co-treated with tert-Butylhydroperoxide] results in increased expression of DLG1 mRNA (PMID 20847119)
- the compound inhibits the reaction [tert-Butylhydroperoxide results in increased expression of DLG1 mRNA] (PMID 20847119)
- the compound inhibits the reaction [[Ascorbic Acid co-treated with beta-glycerophosphoric acid co-treated with Dexamethasone co-treated with INS protein] results in increased expression of DMP1 mRNA] (PMID 25932594)
- [the compound co-treated with tert-Butylhydroperoxide] results in decreased expression of DNAAF2 mRNA (PMID 20847119)
- [the compound co-treated with tert-Butylhydroperoxide] results in increased expression of DUSP10 mRNA (PMID 20847119)
- the compound inhibits the reaction [tert-Butylhydroperoxide results in increased expression of DUSP10 mRNA] (PMID 20847119)
- [Oleic Acid co-treated with the compound] results in increased expression of ECH1 mRNA (PMID 24534255)
- [Oleic Acid co-treated with the compound] results in increased expression of ELOVL6 mRNA (PMID 24534255)
- the compound affects the reaction [[osteum co-treated with Palmitic Acid co-treated with Glucose co-treated with INS protein co-treated with TNF protein co-treated with IL1B protein co-treated with TNF protein] affects the expression of ELOVL6 mRNA] (PMID 32613381)
- the compound inhibits the reaction [tert-Butylhydroperoxide results in increased expression of ERBIN mRNA] (PMID 20847119)
- the compound binds to and results in increased activity of ESR1 protein (PMID 33049310)
- the compound binds to and results in increased activity of ESR2 protein (PMID 21622942)
- [17 alpha-Hydroxyprogesterone Caproate co-treated with the compound co-treated with 1-Methyl-3-isobutylxanthine co-treated with INS protein] results in increased expression of FABP4 protein (PMID 29782964)
- [17-alpha-Hydroxyprogesterone co-treated with the compound co-treated with 1-Methyl-3-isobutylxanthine co-treated with INS protein] results in increased expression of FABP4 protein (PMID 29782964)
- 2-chloro-5-nitrobenzanilide inhibits the reaction [[Dexamethasone co-treated with the compound co-treated with 1-Methyl-3-isobutylxanthine co-treated with INS protein] results in increased expression of FABP4 protein] (PMID 29782964)
- [Corticosterone co-treated with the compound co-treated with 1-Methyl-3-isobutylxanthine co-treated with INS protein] results in increased expression of FABP4 protein (PMID 29782964)
- Corticosterone inhibits the reaction [[Dexamethasone co-treated with the compound co-treated with 1-Methyl-3-isobutylxanthine co-treated with INS protein] results in increased expression of FABP4 protein] (PMID 29782964)
- cyclohexylphenylketone inhibits the reaction [[Dexamethasone co-treated with the compound co-treated with 1-Methyl-3-isobutylxanthine co-treated with INS protein] results in increased expression of FABP4 protein] (PMID 29782964)
- [Cyproterone Acetate co-treated with the compound co-treated with 1-Methyl-3-isobutylxanthine co-treated with INS protein] results in increased expression of FABP4 protein (PMID 29782964)
- Cyproterone Acetate inhibits the reaction [[Dexamethasone co-treated with the compound co-treated with 1-Methyl-3-isobutylxanthine co-treated with INS protein] results in increased expression of FABP4 protein] (PMID 29782964)
- [dexamethasone 21-phosphate co-treated with the compound co-treated with 1-Methyl-3-isobutylxanthine co-treated with INS protein] results in increased expression of FABP4 protein (PMID 29782964)
- [Dexamethasone co-treated with the compound co-treated with 1-Methyl-3-isobutylxanthine co-treated with INS protein] results in increased expression of FABP4 protein (PMID 29782964)
- diethyl sulfate inhibits the reaction [[Dexamethasone co-treated with the compound co-treated with 1-Methyl-3-isobutylxanthine co-treated with INS protein] results in increased expression of FABP4 protein] (PMID 29782964)
- Equilin inhibits the reaction [[Dexamethasone co-treated with the compound co-treated with 1-Methyl-3-isobutylxanthine co-treated with INS protein] results in increased expression of FABP4 protein] (PMID 29782964)
- [INS protein co-treated with 1-Methyl-3-isobutylxanthine co-treated with Dexamethasone co-treated with the compound co-treated with bisphenol AF] results in increased expression of FABP4 mRNA (PMID 31596606)
- [INS protein co-treated with 1-Methyl-3-isobutylxanthine co-treated with Dexamethasone co-treated with the compound] results in increased expression of FABP4 mRNA (PMID 31596606)
- [INS protein co-treated with 1-Methyl-3-isobutylxanthine co-treated with Dexamethasone co-treated with the compound] results in increased expression of FABP4 protein (PMID 31596606)
- [Melengestrol Acetate co-treated with the compound co-treated with 1-Methyl-3-isobutylxanthine co-treated with INS protein] results in increased expression of FABP4 protein (PMID 29782964)
- [Mifepristone co-treated with the compound co-treated with 1-Methyl-3-isobutylxanthine co-treated with INS protein] results in increased expression of FABP4 protein (PMID 29782964)
- Mifepristone inhibits the reaction [[Dexamethasone co-treated with the compound co-treated with 1-Methyl-3-isobutylxanthine co-treated with INS protein] results in increased expression of FABP4 protein] (PMID 29782964)
- N-dichlorofluoromethylthio-N',N'-dimethyl-N-p-tolylsulfamide inhibits the reaction [[Dexamethasone co-treated with the compound co-treated with 1-Methyl-3-isobutylxanthine co-treated with INS protein] results in increased expression of FABP4 protein] (PMID 29782964)
- Norethindrone inhibits the reaction [[Dexamethasone co-treated with the compound co-treated with 1-Methyl-3-isobutylxanthine co-treated with INS protein] results in increased expression of FABP4 protein] (PMID 29782964)
- [Norgestrel co-treated with the compound co-treated with 1-Methyl-3-isobutylxanthine co-treated with INS protein] results in increased expression of FABP4 protein (PMID 29782964)
- Norgestrel inhibits the reaction [[Dexamethasone co-treated with the compound co-treated with 1-Methyl-3-isobutylxanthine co-treated with INS protein] results in increased expression of FABP4 protein] (PMID 29782964)
- PPARG protein affects the reaction [the compound results in increased expression of FABP4 mRNA] (PMID 31778932)
- [Prednisone co-treated with the compound co-treated with 1-Methyl-3-isobutylxanthine co-treated with INS protein] results in increased expression of FABP4 protein (PMID 29782964)
- [the compound co-treated with 1-Methyl-3-isobutylxanthine co-treated with Dexamethasone co-treated with Indomethacin co-treated with INS protein] results in increased expression of FABP4 mRNA (PMID 23086663)
- [the compound co-treated with Dexamethasone co-treated with 1-Methyl-3-isobutylxanthine co-treated with INS protein] results in increased expression of FABP4 mRNA (PMID 20206132, 33865937)
- [the compound co-treated with Dexamethasone co-treated with 1-Methyl-3-isobutylxanthine co-treated with INS protein] results in increased expression of FABP4 protein (PMID 33865937)
- [the compound co-treated with TF protein co-treated with INS protein co-treated with Dexamethasone co-treated with 1-Methyl-3-isobutylxanthine co-treated with Hydrocortisone co-treated with Triiodothyronine] results in increased expression of FABP4 mRNA (PMID 33476690)
- Rosmarinic Acid inhibits the reaction [[the compound co-treated with TF protein co-treated with INS protein co-treated with Dexamethasone co-treated with 1-Methyl-3-isobutylxanthine co-treated with Hydrocortisone co-treated with Triiodothyronine] results in increased expression of FABP4 mRNA] (PMID 33476690)
- Spironolactone inhibits the reaction [[Dexamethasone co-treated with the compound co-treated with 1-Methyl-3-isobutylxanthine co-treated with INS protein] results in increased expression of FABP4 protein] (PMID 29782964)
- T 0070907 inhibits the reaction [[the compound co-treated with 1-Methyl-3-isobutylxanthine co-treated with Dexamethasone co-treated with Indomethacin co-treated with INS protein] results in increased expression of FABP4 mRNA] (PMID 23086663)
- T 0070907 inhibits the reaction [the compound results in increased expression of FABP4 mRNA] (PMID 29787037)
- TGFB1 protein inhibits the reaction [[the compound co-treated with Dexamethasone co-treated with 1-Methyl-3-isobutylxanthine co-treated with INS protein] results in increased expression of FABP4 mRNA] (PMID 20206132)
- thiocarbohydrazide inhibits the reaction [[Dexamethasone co-treated with the compound co-treated with 1-Methyl-3-isobutylxanthine co-treated with INS protein] results in increased expression of FABP4 protein] (PMID 29782964)
- [Triamcinolone co-treated with the compound co-treated with 1-Methyl-3-isobutylxanthine co-treated with INS protein] results in increased expression of FABP4 protein (PMID 29782964)
- [the compound co-treated with tert-Butylhydroperoxide] results in increased expression of FAM210A mRNA (PMID 20847119)
- the compound inhibits the reaction [tert-Butylhydroperoxide results in increased expression of FAM210A mRNA] (PMID 20847119)
- FASN protein promotes the reaction [the compound promotes the reaction [PPARG protein results in decreased abundance of Adenosine Triphosphate]] (PMID 26670611)
- FASN protein promotes the reaction [the compound promotes the reaction [PPARG protein results in increased abundance of Fatty Acids, Nonesterified]] (PMID 26670611)
- FASN protein results in increased susceptibility to the compound (PMID 26670611)
- Orlistat inhibits the reaction [[the compound co-treated with TF protein co-treated with INS protein co-treated with Dexamethasone co-treated with 1-Methyl-3-isobutylxanthine co-treated with Hydrocortisone co-treated with Triiodothyronine] results in increased expression of FASN mRNA] (PMID 33476690)
- [the compound co-treated with TF protein co-treated with INS protein co-treated with Dexamethasone co-treated with 1-Methyl-3-isobutylxanthine co-treated with Hydrocortisone co-treated with Triiodothyronine] results in increased expression of FASN mRNA (PMID 33476690)
- the compound promotes the reaction [PPARG protein results in increased expression of FASN protein] (PMID 26670611)
- Rosmarinic Acid inhibits the reaction [[the compound co-treated with TF protein co-treated with INS protein co-treated with Dexamethasone co-treated with 1-Methyl-3-isobutylxanthine co-treated with Hydrocortisone co-treated with Triiodothyronine] results in increased expression of FASN mRNA] (PMID 33476690)
- [the compound co-treated with tert-Butylhydroperoxide] results in decreased expression of FJX1 mRNA (PMID 20847119)
- 2-chloro-5-nitrobenzanilide inhibits the reaction [the compound results in decreased expression of FN1 protein] (PMID 15908479)
- PPARG protein promotes the reaction [the compound results in decreased expression of FN1 protein] (PMID 15908479)
- [the compound co-treated with tert-Butylhydroperoxide] results in increased expression of GEM mRNA (PMID 20847119)
- [the compound co-treated with tert-Butylhydroperoxide] results in decreased expression of GEMIN4 mRNA (PMID 20847119)
- the compound affects the reaction [Pyruvaldehyde affects the expression of GLO1 protein] (PMID 22917016)
- the compound inhibits the reaction [Palmitic Acid results in decreased expression of GPX1 mRNA] (PMID 18155663)
- the compound inhibits the reaction [sodium arsenite results in decreased expression of GPX4 protein] (PMID 32593899)
- the compound affects the reaction [Methamphetamine affects the phosphorylation of GSK3A protein] (PMID 31270305)
- the compound affects the reaction [Methamphetamine affects the phosphorylation of GSK3B protein] (PMID 31270305)
- the compound inhibits the reaction [Arsenic Trioxide results in increased phosphorylation of GSK3B protein] (PMID 30362509)
- the compound inhibits the reaction [Arsenic Trioxide results in decreased phosphorylation of GYS1 protein] (PMID 30362509)
- the compound inhibits the reaction [Oxygen deficiency results in increased expression of HIF1A mRNA] (PMID 21926265)
- [the compound co-treated with tert-Butylhydroperoxide] results in increased expression of HILPDA mRNA (PMID 20847119)
- the compound inhibits the reaction [tert-Butylhydroperoxide results in increased expression of HILPDA mRNA] (PMID 20847119)
- 2-chloro-5-nitrobenzanilide inhibits the reaction [the compound inhibits the reaction [Glucose results in decreased expression of HMOX1 protein]] (PMID 21333731)
- HMOX1 protein promotes the reaction [the compound results in increased activity of PPARG protein] (PMID 21660147)
- the compound affects the reaction [Chlorpyrifos affects the expression of HMOX1 protein] (PMID 24793810)
- the compound affects the reaction [Pyruvaldehyde affects the expression of HMOX1 protein] (PMID 22917016)
- the compound inhibits the reaction [Glucose results in decreased expression of HMOX1 protein] (PMID 21333731)
- [the compound co-treated with tert-Butylhydroperoxide] results in increased expression of HNRNPDL mRNA (PMID 20847119)
- the compound inhibits the reaction [tert-Butylhydroperoxide results in increased expression of HNRNPDL mRNA] (PMID 20847119)
- [the compound co-treated with NAD] binds to HPGD protein (PMID 25526675)
- the compound inhibits the reaction [[Dexamethasone co-treated with 1-Methyl-3-isobutylxanthine] results in decreased expression of HSD11B1 mRNA] (PMID 19186324)
- 2-chloro-5-nitrobenzanilide inhibits the reaction [the compound results in increased activity of HSD11B2 protein] (PMID 31927052)
- [the compound co-treated with tert-Butylhydroperoxide] results in increased expression of HSPA1L mRNA (PMID 20847119)
- the compound inhibits the reaction [tert-Butylhydroperoxide results in increased expression of HSPA1L mRNA] (PMID 20847119)
- [IFNG protein co-treated with bisphenol AF] inhibits the reaction [[INS protein co-treated with 1-Methyl-3-isobutylxanthine co-treated with Dexamethasone co-treated with the compound] results in increased expression of HSPD1 protein] (PMID 31596606)
- [INS protein co-treated with 1-Methyl-3-isobutylxanthine co-treated with Dexamethasone co-treated with the compound] results in increased expression of HSPD1 protein (PMID 31596606)
- 2-(4-morpholinyl)-8-phenyl-4H-1-benzopyran-4-one promotes the reaction [IAPP protein promotes the reaction [the compound results in increased expression of IRS2 protein]] (PMID 16204373)
- IAPP protein promotes the reaction [the compound results in increased expression of IRS2 protein] (PMID 16204373)
- the compound inhibits the reaction [IAPP protein inhibits the reaction [Glucose results in increased secretion of INS protein]] (PMID 16204373)
- PPARG protein promotes the reaction [the compound results in decreased expression of ICAM1 mRNA] (PMID 19417127)
- the compound inhibits the reaction [TNF protein results in increased expression of ICAM1 mRNA] (PMID 18093596)
- [the compound co-treated with tert-Butylhydroperoxide] results in increased expression of ID2 mRNA (PMID 20847119)
- the compound inhibits the reaction [tert-Butylhydroperoxide results in increased expression of ID2 mRNA] (PMID 20847119)
- 2-chloro-5-nitrobenzanilide inhibits the reaction [the compound results in increased expression of IDE mRNA] (PMID 21765445)
- IFNG protein inhibits the reaction [[INS protein co-treated with 1-Methyl-3-isobutylxanthine co-treated with Dexamethasone co-treated with the compound co-treated with bisphenol AF] results in increased expression of UCP1 mRNA] (PMID 31596606)
- IFNG protein promotes the reaction [bisphenol AF inhibits the reaction [[INS protein co-treated with 1-Methyl-3-isobutylxanthine co-treated with Dexamethasone co-treated with the compound] results in decreased expression of IRF1 mRNA]] (PMID 31596606)
- IFNG protein promotes the reaction [[INS protein co-treated with 1-Methyl-3-isobutylxanthine co-treated with Dexamethasone co-treated with the compound co-treated with bisphenol AF] results in increased expression of STAT1 mRNA] (PMID 31596606)
- IFNG protein promotes the reaction [[INS protein co-treated with 1-Methyl-3-isobutylxanthine co-treated with Dexamethasone co-treated with the compound] results in increased expression of STAT1 protein] (PMID 31596606)
- the compound inhibits the reaction [IFNG results in increased expression of STAT1 mRNA] (PMID 21268089)
- the compound inhibits the reaction [IGF1R protein results in increased phosphorylation of and results in increased activity of MAPK1 protein] (PMID 18670617)
- the compound inhibits the reaction [IGF1R protein results in increased phosphorylation of and results in increased activity of MAPK3 protein] (PMID 18670617)
- 2-chloro-5-nitrobenzanilide inhibits the reaction [the compound results in increased expression of IL10 protein] (PMID 17822917)
- Cholecalciferol promotes the reaction [the compound results in increased expression of IL10 protein] (PMID 17822917)
- [the compound co-treated with TF protein co-treated with INS protein co-treated with Dexamethasone co-treated with 1-Methyl-3-isobutylxanthine co-treated with Hydrocortisone co-treated with Triiodothyronine] results in decreased expression of IL10 mRNA (PMID 33476690)
- the compound inhibits the reaction [Lipopolysaccharides results in increased secretion of IL10 protein] (PMID 17475839)
- Rosmarinic Acid inhibits the reaction [[the compound co-treated with TF protein co-treated with INS protein co-treated with Dexamethasone co-treated with 1-Methyl-3-isobutylxanthine co-treated with Hydrocortisone co-treated with Triiodothyronine] results in decreased expression of IL10 mRNA] (PMID 33476690)
- the compound inhibits the reaction [Lipopolysaccharides results in increased secretion of [IL12A protein binds to IL12B protein]] (PMID 17475839)
- [the compound co-treated with TF protein co-treated with INS protein co-treated with Dexamethasone co-treated with 1-Methyl-3-isobutylxanthine co-treated with Hydrocortisone co-treated with Triiodothyronine] results in decreased expression of IL17A mRNA (PMID 33476690)
- Rosmarinic Acid inhibits the reaction [[the compound co-treated with TF protein co-treated with INS protein co-treated with Dexamethasone co-treated with 1-Methyl-3-isobutylxanthine co-treated with Hydrocortisone co-treated with Triiodothyronine] results in decreased expression of IL17A mRNA] (PMID 33476690)
- the compound affects the reaction [[osteum co-treated with Palmitic Acid co-treated with Glucose co-treated with INS protein co-treated with TNF protein co-treated with IL1B protein co-treated with TNF protein] affects the expression of SCD mRNA] (PMID 32613381)
- [the compound co-treated with TF protein co-treated with INS protein co-treated with Dexamethasone co-treated with 1-Methyl-3-isobutylxanthine co-treated with Hydrocortisone co-treated with Triiodothyronine] results in increased expression of IL1B mRNA (PMID 33476690)
- the compound inhibits the reaction [sodium arsenite results in increased expression of IL1B protein] (PMID 32593899)
- Rosmarinic Acid inhibits the reaction [[the compound co-treated with TF protein co-treated with INS protein co-treated with Dexamethasone co-treated with 1-Methyl-3-isobutylxanthine co-treated with Hydrocortisone co-treated with Triiodothyronine] results in increased expression of IL1B mRNA] (PMID 33476690)
- the compound inhibits the reaction [Irinotecan results in increased expression of IL33 mRNA] (PMID 34699766)
- the compound inhibits the reaction [Irinotecan results in increased secretion of IL33 protein] (PMID 34699766)
- the compound inhibits the reaction [sodium arsenite results in increased expression of IL6 protein] (PMID 32593899)
- 2-chloro-5-nitrobenzanilide inhibits the reaction [the compound inhibits the reaction [Palmitic Acid results in decreased expression of INS protein]] (PMID 18155663)
- bisphenol AF inhibits the reaction [[INS protein co-treated with 1-Methyl-3-isobutylxanthine co-treated with Dexamethasone co-treated with the compound] results in decreased expression of IRF1 mRNA] (PMID 31596606)
- bisphenol AF inhibits the reaction [[INS protein co-treated with 1-Methyl-3-isobutylxanthine co-treated with Dexamethasone co-treated with the compound] results in decreased expression of ISG15 mRNA] (PMID 31596606)
- bisphenol AF inhibits the reaction [[INS protein co-treated with 1-Methyl-3-isobutylxanthine co-treated with Dexamethasone co-treated with the compound] results in decreased expression of STAT1 mRNA] (PMID 31596606)

Compound: Rosiglitazone (MeSH D000077154)
